MNXR153910: 3-Dehydrochenodeoxycholic acid ABC bile acid transporter

Reaction: 3-Dehydrochenodeoxychollyc acid (MNXM1091750) [side 1] + H(+) (MNXM1) [side 2] + ADP (MNXM40333) [side 2] + phosphate (MNXM9) [side 2] = 3-Dehydrochenodeoxychollyc acid (MNXM1091750) [side 2] + ATP (MNXM3) [side 2] + H2O (WATER) [side 2]
Mass and charge balanced. Transport between compartments.
Compounds:
- 3-Dehydrochenodeoxychollyc acid (MNXM1091750; biggM:3dhcdchol)
- H(+) (MNXM1; mnx:PROTON), H, charge 1, SMILES [H+]
- ADP (MNXM40333; chebi:456216), C10H12N5O10P2, charge -3, SMILES NC1=NC=NC2=C1N=CN2[C@@H]1O[C@H](COP(=O)([O-])OP(=O)([O-])[O-])[C@@H](O)[C@H]1O
- phosphate (MNXM9; chebi:43474), HO4P, charge -2, SMILES [H]OP(=O)([O-])[O-]
- ATP (MNXM3; chebi:30616), C10H12N5O13P3, charge -4, SMILES NC1=NC=NC2=C1N=CN2[C@@H]1O[C@H](COP(=O)([O-])OP(=O)([O-])OP(=O)([O-])[O-])[C@@H](O)[C@H]1O
- H2O (WATER; mnx:WATER), H2O, charge 0, SMILES [H]O[H]

The same reaction in each source database:
- BiGG 3DHCDCHOLabc (3-Dehydrochenodeoxycholic acid ABC bile acid transporter): ADP C10H12N5O10P2 [cytosol] + H+ [cytosol] + Phosphate [cytosol] + 3-Dehydrochenodeoxychollyc acid; 7oxo-3alpha-hydroxy-5beta-cholan-24-oic acid [extracellular] = ATP C10H12N5O13P3 [cytosol] + H2O H2O [cytosol] + 3-Dehydrochenodeoxychollyc acid; 7oxo-3alpha-hydroxy-5beta-cholan-24-oic acid [cytosol]
